MNXR136800: R08521

Reaction: Thyroglobulin 3,5-diiodotyrosine (MNXM5952) + HI (MNXM730588) = Thyroglobulin 3-Iodotyrosine (MNXM5953) + diiodine (MNXM945)
Not balanced or not checked.
EC numbers: 1.11.1.8 (iodide peroxidase)

The same reaction in each source database:
- ModelSEED rxn12164 (R08521; Iodide:hydrogen-peroxide oxidoreductase): I2 + Thyroglobulin 3-Iodotyrosine = H+ + HI + Thyroglobulin 3,5-diiodotyrosine
